Data on one enzyme class from the literature (BRENDA) (part 2 of 4)
Reaction: GDP-beta-L-fucose + beta-D-galactosyl-(1->3)-N-acetyl-D-glucosaminyl-R = GDP + beta-D-galactosyl-(1->3)-[alpha-L-fucosyl-(1->4)]-N-acetyl-beta-D-glucosaminyl-R

Costa, J.; Grabenhorst, E.; Nimtz, M.; Conradt, H.S. Stable expression of the Golgi form and secretory variants of human fucosyltransferase III from BHK-21 cells. Purification and characterization of an engineered truncated form from the culture medium (1997), J. Biol. Chem., 272, 11613-11621.
Organisms: Homo sapiens
Substrates and products: GDP-L-fucose + asialofetuin -> GDP + ? (the acceptor oligosaccharide in bovine asialofetuin is the man3 branched triantennary isomer with one Galbeta(1,3)GlcNAc); GDP-L-fucose + IL-4 receptor -> GDP + ?; the enzyme transferrs fucose to the O-4-position of GlcNAc in small oligosaccharides, glycolipids, glycopeptides and glycoproteins containing the type I Galbeta(1,3)GlcNAc motif
Localisation: membrane (stable BHK-21 cell lines express the Golgi bound form and two secretory forms of the enzyme); soluble (stable BHK-21 cell lines express the Golgi bound form and two secretory forms of the enzyme. 40% of the enzyme activity synthesized by cells transfected with the Golgi form of the enzyme are constitutively secreted into the medium)
Post-translational modification: glycoprotein (the secretory variant of enzyme contains N-linked endo H sensitive carbohydrate chains at its two glycosylation sites)
Subunits: x * 40000-42000, SDS-PAGE
Cloning: construction of plasmids encoding soluble forms of the recombinant human FucT-III where the human IL-2 sequence is linked to Ala47 or Val-36 of the FucT-III and expression in stable transfected BHK-21 cell lines
Purification: secretory variant of enzyme
Application: synthesis (the soluble form of fucosyltransferase III secreted by stably transfected cells may be used for in vitro synthesis of the Lewis 1 determinant on carbohydrates and glycoproteins)

Costache, M.; Apoil, P.A.; Cailleau, A.; Elmgren, A.; Larson, G.; Henry, S.; Blancher, A.; Iordachescu, D.; Oriol, R.; Mollicone, R. Evolution of fucosyltransferase genes in vertebrates (1997), J. Biol. Chem., 272, 29721-29728.
Organisms: Pan troglodytes
Natural substrates and products: GDP-L-fucose + 1,3-beta-D-galactosyl-N-acetyl-D-glucosaminyl-R -> GDP + 1,3-beta-D-galactosyl-(alpha-(1,4)-L-fucosyl)-N-acetyl-D-glucosaminyl-R (the enzyme may catalyze alpha-1,3 and alpha-1,4 glycosidic linkages involved in expression of sialyl Lewis X and Lewis X/SSEA-1 antigens. It may be involved in blood group Lewis determination)
Localisation: membrane
Subunits: x * 43233, calculation from nucleotide sequence
Molecular weight: there are two alleles, A and B. Allele A has Arg162 and Val304 allele B has Gly162 and Met304; 43233 Da (x * 43233, calculation from nucleotide sequence)

Oulmouden, A.; Wierinckx, A.; Petiti, J.M.; Costache, M.; Palcic, M.M.; Mollicone, R.; Oriol, R.; Julien, R. Molecular cloning and expression of a bovine alpha(1,3)-fucosyl gene homologous to a putative ancestor gene of the human FUT-3-FUT5-FUT6 cluster (1997), J. Biol. Chem., 272, 8764-8773.
Organisms: Bos taurus
Localisation: membrane
Source tissue: brain; kidney; liver; lung

Kukowska-Latallo, J.F.; Larsen, R.D.; Nair, R.P.; Lowe, J.B. A cloned human cDNA determines expression of mouse stage-specific embryonic antigen and the Lewis blood group alpha(1,3/1,4)fucosyltransferase (1990), Genes Dev., 4, 1288-1303.
Organisms: Homo sapiens
Natural substrates and products: GDP-L-fucose + 1,3-beta-D-galactosyl-N-acetyl-D-glucosaminyl-R -> GDP + 1,3-beta-D-galactosyl-(alpha-(1,4)-L-fucosyl)-N-acetyl-D-glucosaminyl-R (the enzyme may catalyze alpha1-3 and alpha-1,4 glycosidic linkages involved in the expression of VIM-2, Lewis A, Lewis B, sialyl Lewis X and Lewis X/SSEA-1 antigens. May be involved in blood group Lewis determination. Lewis-positive individuals have an active enzyme while Lewis-negative individuals have an inactive enzyme)
Localisation: membrane

Cameron, H.S.; Szczepaniak, D.; Weston, B.W. Expression of human chromosome 19p alpha(1,3)-fucosyltransferase genes in normal tissues. Alternative splicing, polyadenylation, and isoforms (1995), J. Biol. Chem., 270, 20112-20122.
Organisms: Homo sapiens
Natural substrates and products: GDP-L-fucose + 1,3-beta-D-galactosyl-N-acetyl-D-glucosaminyl-R -> GDP + 1,3-beta-D-galactosyl-(alpha-(1,4)-L-fucosyl)-N-acetyl-D-glucosaminyl-R (the enzyme may catalyze alpha1-3 and alpha-1,4 glycosidic linkages involved in the expression of VIM-2, Lewis A, Lewis B, sialyl Lewis X and Lewis X/SSEA-1 antigens. May be involved in blood group Lewis determination. Lewis-positive individuals have an active enzyme while Lewis-negative individuals have an inactive enzyme)
Localisation: membrane
Source tissue: liver

Elmgren, A.; Rydberg, L.; Larson, G. Genotypic heterogeneity among Lewis negative individuals (1993), Biochem. Biophys. Res. Commun., 196, 515-520.
Organisms: Homo sapiens
Natural substrates and products: GDP-L-fucose + 1,3-beta-D-galactosyl-N-acetyl-D-glucosaminyl-R; comment, then products: the enzyme may catalyze alpha1-3 and alpha-1,4 glycosidic linkages involved in the expression of VIM-2, Lewis A, Lewis B, sialyl Lewis X and Lewis X/SSEA-1 antigens. May be involved in blood group Lewis determination. Lewis-positive individuals have an active enzyme while Lewis-negative individuals have an inactive enzyme GDP + 1,3-beta-D-galactosyl-(alpha-(1,4)-L-fucosyl)-N-acetyl-D-glucosaminyl-R
Substrates and products: GDP-L-fucose + 1,3-beta-D-galactosyl-N-acetyl-D-glucosaminyl-R the enzyme may catalyze alpha1-3 and alpha-1,4 glycosidic linkages involved in the expression of VIM-2, Lewis A, Lewis B, sialyl Lewis X and Lewis X/SSEA-1 antigens. May be involved in blood group Lewis determination. Lewis-positive individuals have an active enzyme while Lewis-negative individuals have an inactive enzyme; products: GDP + 1,3-beta-D-galactosyl-(alpha-(1,4)-L-fucosyl)-N-acetyl-D-glucosaminyl-R
Localisation: membrane

Nishihara, S.; Yazawa, S.; Iwasaki, H.; Nakazato, M.; Kudo, T.; Ando, T.; Narimatsu, H. alpha(1,3/1,4)fucosyltransferase (FucT-III) gene is inactivated by a single amino acid substitution in Lewis histo-blood type negative individuals (1993), Biochem. Biophys. Res. Commun., 196, 624-631.
Organisms: Homo sapiens
Natural substrates and products: GDP-L-fucose + 1,3-beta-D-galactosyl-N-acetyl-D-glucosaminyl-R -> GDP + 1,3-beta-D-galactosyl-(alpha-(1,4)-L-fucosyl)-N-acetyl-D-glucosaminyl-R (the enzyme may catalyze alpha1-3 and alpha-1,4 glycosidic linkages involved in the expression of VIM-2, Lewis A, Lewis B, sialyl Lewis X and Lewis X/SSEA-1 antigens. May be involved in blood group Lewis determination. Lewis-positive individuals have an active enzyme while Lewis-negative individuals have an inactive enzyme)
Localisation: membrane

Koda, Y.; Kimura, H.; Mekada, E. Analysis of Lewis fucosyltransferase genes from the human gastric mucosa of Lewis-positive and -negative individuals (1993), Blood, 82, 2915-2919.
Organisms: Homo sapiens
Natural substrates and products: GDP-L-fucose + 1,3-beta-D-galactosyl-N-acetyl-D-glucosaminyl-R -> GDP + 1,3-beta-D-galactosyl-(alpha-(1,4)-L-fucosyl)-N-acetyl-D-glucosaminyl-R (the enzyme may catalyze alpha1-3 and alpha-1,4 glycosidic linkages involved in the expression of VIM-2, Lewis A, Lewis B, sialyl Lewis X and Lewis X/SSEA-1 antigens. May be involved in blood group Lewis determination. Lewis-positive individuals have an active enzyme while Lewis-negative individuals have an inactive enzyme)
Localisation: membrane

Mollicone, R.; Reguigne, I.; kelly, R.J.; Fletcher, A.; Watt, J.; Chatfield, S.; Aziz, A.; Cameron, H.S.; Weston, B.W.; Lowe, J.B.; Oriol, R. Molecular basis for Lewis alpha(1,3/1,4)-fucosyltransferase gene deficiency (FUT3) found in Lewis-negative Indonesian pedigrees (1994), J. Biol. Chem., 269, 20987-20994.
Organisms: Homo sapiens
Natural substrates and products: GDP-L-fucose + 1,3-beta-D-galactosyl-N-acetyl-D-glucosaminyl-R; comment, then products: the enzyme may catalyze alpha1-3 and alpha-1,4 glycosidic linkages involved in the expression of VIM-2, Lewis A, Lewis B, sialyl Lewis X and Lewis X/SSEA-1 antigens. May be involved in blood group Lewis determination. Lewis-positive individuals have an active enzyme while Lewis-negative individuals have an inactive enzyme GDP + 1,3-beta-D-galactosyl-(alpha-(1,4)-L-fucosyl)-N-acetyl-D-glucosaminyl-R
Substrates and products: GDP-L-fucose + 1,3-beta-D-galactosyl-N-acetyl-D-glucosaminyl-R the enzyme may catalyze alpha1-3 and alpha-1,4 glycosidic linkages involved in the expression of VIM-2, Lewis A, Lewis B, sialyl Lewis X and Lewis X/SSEA-1 antigens. May be involved in blood group Lewis determination. Lewis-positive individuals have an active enzyme while Lewis-negative individuals have an inactive enzyme; products: GDP + 1,3-beta-D-galactosyl-(alpha-(1,4)-L-fucosyl)-N-acetyl-D-glucosaminyl-R
Localisation: membrane

Nishihara, S.; Narimatsu, H.; Iwasaki, H.; Yazawa, S.; Akamatsu, S.; Ando, T.; Sena, T.; Narimatsu, I. Molecular genetic analysis of the human Lewis histo-blood group system (1994), J. Biol. Chem., 269, 29271-29278.
Organisms: Homo sapiens
Natural substrates and products: GDP-L-fucose + 1,3-beta-D-galactosyl-N-acetyl-D-glucosaminyl-R; comment, then products: the enzyme may catalyze alpha1-3 and alpha-1,4 glycosidic linkages involved in the expression of VIM-2, Lewis A, Lewis B, sialyl Lewis X and Lewis X/SSEA-1 antigens. May be involved in blood group Lewis determination. Lewis-positive individuals have an active enzyme while Lewis-negative individuals have an inactive enzyme GDP + 1,3-beta-D-galactosyl-(alpha-(1,4)-L-fucosyl)-N-acetyl-D-glucosaminyl-R
Substrates and products: GDP-L-fucose + 1,3-beta-D-galactosyl-N-acetyl-D-glucosaminyl-R the enzyme may catalyze alpha1-3 and alpha-1,4 glycosidic linkages involved in the expression of VIM-2, Lewis A, Lewis B, sialyl Lewis X and Lewis X/SSEA-1 antigens. May be involved in blood group Lewis determination. Lewis-positive individuals have an active enzyme while Lewis-negative individuals have an inactive enzyme; products: GDP + 1,3-beta-D-galactosyl-(alpha-(1,4)-L-fucosyl)-N-acetyl-D-glucosaminyl-R
Localisation: membrane

Elmgren, A.; Boerjeson, C.; Svensson, L.; Rydberg, L.; Larson, G. DNA sequencing and screening for point mutations in the human Lewis ‚FUT‘ gene enables molecular genotyping of the human Lewis blood group system (1996), Vox Sang., 70, 97-103.
Organisms: Homo sapiens
Natural substrates and products: GDP-L-fucose + 1,3-beta-D-galactosyl-N-acetyl-D-glucosaminyl-R; comment, then products: the enzyme may catalyze alpha1-3 and alpha-1,4 glycosidic linkages involved in the expression of VIM-2, Lewis A, Lewis B, sialyl Lewis X and Lewis X/SSEA-1 antigens. May be involved in blood group Lewis determination. Lewis-positive individuals have an active enzyme while Lewis-negative individuals have an inactive enzyme GDP + 1,3-beta-D-galactosyl-(alpha-(1,4)-L-fucosyl)-N-acetyl-D-glucosaminyl-R
Substrates and products: GDP-L-fucose + 1,3-beta-D-galactosyl-N-acetyl-D-glucosaminyl-R the enzyme may catalyze alpha1-3 and alpha-1,4 glycosidic linkages involved in the expression of VIM-2, Lewis A, Lewis B, sialyl Lewis X and Lewis X/SSEA-1 antigens. May be involved in blood group Lewis determination. Lewis-positive individuals have an active enzyme while Lewis-negative individuals have an inactive enzyme; products: GDP + 1,3-beta-D-galactosyl-(alpha-(1,4)-L-fucosyl)-N-acetyl-D-glucosaminyl-R
Localisation: membrane

Elmgren, A.; Mollicone, R.; Costache, M.; Boerjeson, C.; Oriol, R.; Harrington, J.; Larson, G. Significance of individual point mutations, T202C and C314T in the human Lewis ‚FTA3' gene for expression of Lewis antigens by human alpha‘1,3/1,4'-fucosyltransferase, Fuc-TIII (1997), J. Biol. Chem., 272, 21994-21998.
Organisms: Homo sapiens
Natural substrates and products: GDP-L-fucose + 1,3-beta-D-galactosyl-N-acetyl-D-glucosaminyl-R -> GDP + 1,3-beta-D-galactosyl-(alpha-(1,4)-L-fucosyl)-N-acetyl-D-glucosaminyl-R (the enzyme may catalyze alpha1-3 and alpha-1,4 glycosidic linkages involved in the expression of VIM-2, Lewis A, Lewis B, sialyl Lewis X and Lewis X/SSEA-1 antigens. May be involved in blood group Lewis determination. Lewis-positive individuals have an active enzyme while Lewis-negative individuals have an inactive enzyme)
Localisation: membrane

Pang, H.; Liu, Y.; Koda, Y.; Soejima, M.; Jia, J.; Schlaphoff, T.; du Toit, E.D.; Kimura, H. Five novel missense mutations of the Lewis gene ‚FUT3' in African ‚Xhosa‘ and Caucasian populations in South Africa‘ (1998), Hum. Genet., 102, 675-680.
Organisms: Homo sapiens
Natural substrates and products: GDP-L-fucose + 1,3-beta-D-galactosyl-N-acetyl-D-glucosaminyl-R -> GDP + 1,3-beta-D-galactosyl-(alpha-(1,4)-L-fucosyl)-N-acetyl-D-glucosaminyl-R (the enzyme may catalyze alpha1-3 and alpha-1,4 glycosidic linkages involved in the expression of VIM-2, Lewis A, Lewis B, sialyl Lewis X and Lewis X/SSEA-1 antigens. May be involved in blood group Lewis determination. Lewis-positive individuals have an active enzyme while Lewis-negative individuals have an inactive enzyme)
Localisation: membrane
Subunits: x * 42117, calculation from nucleotide sequence
Molecular weight: 42117 Da (x * 42117, calculation from nucleotide sequence)

Koszdin, K.L.; Bowen, B.R. The cloning and expression of a human alpha-1,3 fucosyltransferase capable of forming the E-selectin ligand (1992), Biochem. Biophys. Res. Commun., 187, 152-157.
Organisms: Homo sapiens
Natural substrates and products: the enzyme is involved in the biosynthesis of the E-selectin ligand, sialyl-Lewis X. Catalyzes the transfer of fucose from GDP-beta-fucose to alpha-2,3 sialylated substrates
Localisation: membrane
Subunits: monomer (1 * 41859, calculation from nucleotide sequence)
Molecular weight: 41859 Da (1 * 41859, calculation from nucleotide sequence)

Galan, M.C.; Venot, A.P.; Boons, G.J. Glycosyltransferase activity can be modulated by small conformational changes of acceptor substrates (2003), Biochemistry, 42, 8522-8529.
Organisms: Homo sapiens
Substrates and products: GDP-L-fucose + (Gal-3-O-Me)beta(1-3)(GlcNAc-6-O-Me)beta-O-Me -> GDP + Fucalpha(1-3)(Gal-3-O-Me)beta(1-3)(GlcNAc-6-O-Me)beta-O-Me; GDP-L-fucose + formic acid (2R,3R,4S,5R,6R)-2-((2R,3R,4R,5R,6R)-3-acetylamino-5-hydroxy-2-methoxy-6-methylaminomethyl-tetrahydro-pyran-4-yloxy)-4,5-dihydroxy-6-hydroxymethyl-tetrahydro-pyran-3-yl ester -> GDP + ?; GDP-L-fucose + Galbeta(1-3)GlcNAcbeta-O-Me -> GDP + Fucalpha(1-3)Galbeta(1-3)GlcNAcbeta-O-Me; GDP-L-fucose + N-((1R,3R,5R,6R,7S,8R,13R,15R,16R,17S)-6,7,17-trihydroxy-5-hydroxymethyl-15-methoxy-2,4,9,11,14-pentaoxa-tricyclo[11.3.1.0 3,8]heptadec-16-yl)-acetamide -> GDP + N-[(1R,3R,5R,6S,7S,8R,13R,15R,16R,17S)-6,17-dihydroxy-5-hydroxymethyl-15-methoxy-7-((2R,3R,4S,5R,6S)-3,4,5-trihydroxy-6-methyl-tetrahydro-pyran-2-yloxy)-2,4,9,11,14-pentaoxa-tricyclo[11.3.1.0 3,8]heptadec-16-yl]-acetamide (low activity with FucT IV and FucT VI); GDP-L-fucose + N-((1R,3R,5R,6R,7S,8R,13R,15R,16R,17S)-6,7,17-trihydroxy-5-hydroxymethyl-15-methoxy-2,4,9,11,14-pentaoxa-tricyclo[11.3.1.03,8]heptadec-16-yl)-acetamide -> GDP + N-[(1R,3R,5R,6S,7S,8R,13R,15R,16R,17S)-6,17-dihydroxy-5-hydroxymethyl-15-methoxy-7-((2R,3R,4S,5R,6S)-3,4,5-trihydroxy-6-methyl-tetrahydro-pyran-2-yloxy)-2,4,9,11,14-pentaoxa-tricyclo[11.3.1.0 3,8]heptadec-16-yl]-acetamide; GDP-L-fucose + N-((1R,3R,5R,6R,7S,8R,14R,16R,17R,18R)-6,7,18-trihydroxy-5-hydroxymethyl-16-methoxy-11-oxo-2,4,9,15-tetraoxa-12-aza-tricyclo[12.3.1.03,8]octadec-17-yl)-acetamide -> GDP + ?; GDP-L-fucose + N-((1R,3R,5R,6R,7S,8R,14R,16R,17R,18S)-6,7,18-trihydroxy-5-hydroxymethyl-16-methoxy-2,4,9,12,15-pentaoxa-tricyclo[12.3.1.03,8]octadec-17-yl)-acetamide -> GDP + ?; GDP-L-fucose + N-acetyllactosamine -> GDP + alpha-1,3-L-fucosyl-N-acetyllactosamine; substrate specificity of FucT IV and FucT VI with N-acetyllactosamine derivatives, determination of the required conformational properties of oligosaccharide acceptors
Metals and ions: Mn2+
KM: 0.075 mM for Formic acid (2R,3R,4S,5R,6R)-2-((2R,3R,4R,5R,6R)-3-acetylamino-5-hydroxy-2-methoxy-6-methylaminomethyl-tetrahydro-pyran-4-yloxy)-4,5-dihydroxy-6-hydroxymethyl-tetrahydro-pyran-3-yl ester (pH 6.5, 37°C, recombinant FucT VI); 0.12 mM for (Gal-3-O-Me)beta(1-3)(GlcNAc-6-O-Me)beta-O-Me (pH 6.5, 37°C, recombinant FucT VI); 0.35 mM for Galbeta(1-3)GlcNAcbeta-O-Me (pH 6.5, 37°C, recombinant FucT VI); 0.4 mM for N-((1R,3R,5R,6R,7S,8R,14R,16R,17R,18S)-6,7,18-Trihydroxy-5-hydroxymethyl-16-methoxy-2,4,9,12,15-pentaoxa-tricyclo[12.3.1.03,8]octadec-17-yl)-acetamide (pH 6.5, 37°C, recombinant FucT VI); 0.61 mM for N-((1R,3R,5R,6R,7S,8R,14R,16R,17R,18R)-6,7,18-trihydroxy-5-hydroxymethyl-16-methoxy-11-oxo-2,4,9,15-tetraoxa-12-aza-tricyclo[12.3.1.03,8]octadec-17-yl)-acetamide (pH 6.5, 37°C, recombinant FucT VI); 1.1 mM for N-((1R,3R,5R,6R,7S,8R,13R,15R,16R,17S)-6,7,17-Trihydroxy-5-hydroxymethyl-15-methoxy-2,4,9,11,14-pentaoxa-tricyclo[11.3.1.03,8]heptadec-16-yl)-acetamide (pH 6.5, 37°C, recombinant FucT VI); 1.2 mM for Galbeta(1-3)GlcNAcbeta-O-Me (pH 6.5, 37°C, recombinant FucT IV); 1.3 mM for Formic acid (2R,3R,4S,5R,6R)-2-((2R,3R,4R,5R,6R)-3-acetylamino-5-hydroxy-2-methoxy-6-methylaminomethyl-tetrahydro-pyran-4-yloxy)-4,5-dihydroxy-6-hydroxymethyl-tetrahydro-pyran-3-yl ester (pH 6.5, 37°C, recombinant FucT IV); 2.7 mM for (Gal-3-O-Me)beta(1-3)(GlcNAc-6-O-Me)beta-O-Me (pH 6.5, 37°C, recombinant FucT IV); 3 mM for N-((1R,3R,5R,6R,7S,8R,13R,15R,16R,17S)-6,7,17-trihydroxy-5-hydroxymethyl-15-methoxy-2,4,9,11,14-pentaoxa-tricyclo[11.3.1.0 3,8]heptadec-16-yl)-acetamide (pH 6.5, 37°C, recombinant FucT VI); 5 mM for N-((1R,3R,5R,6R,7S,8R,14R,16R,17R,18S)-6,7,18-Trihydroxy-5-hydroxymethyl-16-methoxy-2,4,9,12,15-pentaoxa-tricyclo[12.3.1.03,8]octadec-17-yl)-acetamide (pH 6.5, 37°C, recombinant FucT IV); 11 mM for N-((1R,3R,5R,6R,7S,8R,13R,15R,16R,17S)-6,7,17-Trihydroxy-5-hydroxymethyl-15-methoxy-2,4,9,11,14-pentaoxa-tricyclo[11.3.1.03,8]heptadec-16-yl)-acetamide (pH 6.5, 37°C, recombinant FucT IV); 16 mM for N-((1R,3R,5R,6R,7S,8R,14R,16R,17R,18R)-6,7,18-trihydroxy-5-hydroxymethyl-16-methoxy-11-oxo-2,4,9,15-tetraoxa-12-aza-tricyclo[12.3.1.03,8]octadec-17-yl)-acetamide (pH 6.5, 37°C, recombinant FucT IV); 25 mM for N-((1R,3R,5R,6R,7S,8R,13R,15R,16R,17S)-6,7,17-trihydroxy-5-hydroxymethyl-15-methoxy-2,4,9,11,14-pentaoxa-tricyclo[11.3.1.0 3,8]heptadec-16-yl)-acetamide (pH 6.5, 37°C, recombinant FucT IV)
Specific activity: substrate specificity of FucT IV and FucT VI
pH optimum: 6.5 (assay at)
Temperature optimum: 37 °C (assay at)
Cloning: stable expression of FucT IV and IV in CHO cells

Niu, X.; Fan, X.; Sun, J.; Ting, P.; Narula, S.; Lundell, D. Inhibition of fucosyltransferase VII by gallic acid and its derivatives (2004), Arch. Biochem. Biophys., 425, 51-57.
Organisms: Homo sapiens
Metals and ions: Ca2+ (can replace Mn2+ for activation, optimum concentration is 10-15 mM); Mg2+ (can replace Mn2+ for activation, optimum concentration is 10-15 mM); Mn2+ (required for activation in vitro, optimum concentration is 10-15 mM); Cu2+ inactivates the enzyme; Zn2+ (can replace Mn2+ for activation, but shows only half the maximal activity, optimum concentration is 10-15 mM)
Inhibitors (-): (-)-epigallocatechin-3-gallate (time-dependent, irreversible); 2,3-Dihydroxybenzoic acid; 2,4-dihydroxybenzoic acid; 2,5-dihydroxybenzoic acid; 3,4,5-Trihydroxybenzoic acid (gallic acid, time-dependent, irreversible); 3,4,5-trimethoxybenzoic acid; 3,4-dihydroxybenzoic acid; 3,4-dimethoxybenzoic acid; 3,5-dimethoxy 4-hydroxybenzoic acid (syringic acid); ellagic acid; methyl gallate; propyl gallate
Ki: 2,3-dihydroxybenzoic acid: above 0.200, presence of MnCl2, overnight (15 h) pre-incubation of compound and enzyme before initiation of the reaction with GDP-fucose, 2,4-dihydroxybenzoic acid: above 0.200, presence of MnCl2, overnight (15 h) pre-incubation of compound and enzyme before initiation of the reaction with GDP-fucose, 3,5-dimethoxy 4-hydroxybenzoic acid: above 0.200, presence of MnCl2, overnight (15 h) pre-incubation of compound and enzyme before initiation of the reaction with GDP-fucose, 3,4-dimethoxybenzoic acid: above 0.200, presence of MnCl2, overnight (15 h) pre-incubation of compound and enzyme before initiation of the reaction with GDP-fucose, 3,4,5-trimethoxybenzoic acid: above 0.200, presence of MnCl2, overnight (15 h) pre-incubation of compound and enzyme before initiation of the reaction with GDP-fucose; 0.00006 mM for 3,4,5-Trihydroxybenzoic acid (presence of MnCl2, overnight (15 h) pre-incubation of compound and enzyme before initiation of the reaction with GDP-fucose); 0.0007 mM for (-)-epigallocatechin-3-gallate (presence of MnCl2, overnight (15 h) pre-incubation of compound and enzyme before initiation of the reaction with GDP-fucose); 0.0012 mM for ellagic acid (presence of MnCl2, overnight (15 h) pre-incubation of compound and enzyme before initiation of the reaction with GDP-fucose); 0.0022 mM for (-)-epigallocatechin-3-gallate (60 min assay, no pre-incubation); 0.0022 mM for (-)-epigallocatechin-3-gallate (overnight (15 h) pre-incubation of compound and enzyme before initiation of the reaction with GDP-fucose, MnCl2 omitted in the overnight pre-incubation mixture); 0.0054 mM for 3,4,5-Trihydroxybenzoic acid (overnight (15 h) pre-incubation of compound and enzyme before initiation of the reaction with GDP-fucose, MnCl2 omitted in the overnight pre-incubation mixture); 0.008 mM for 3,4,5-Trihydroxybenzoic acid (60 min assay, no pre-incubation); 0.008 mM for methyl gallate (presence of MnCl2, overnight (15 h) pre-incubation of compound and enzyme before initiation of the reaction with GDP-fucose); 0.045 mM for propyl gallate (presence of MnCl2, overnight (15 h) pre-incubation of compound and enzyme before initiation of the reaction with GDP-fucose); 0.115 mM for 2,5-dihydroxybenzoic acid (presence of MnCl2, overnight (15 h) pre-incubation of compound and enzyme before initiation of the reaction with GDP-fucose); 0.137 mM for 3,4-dihydroxybenzoic acid (presence of MnCl2, overnight (15 h) pre-incubation of compound and enzyme before initiation of the reaction with GDP-fucose)
Source tissue: HEK-293 cell
Cloning: expression in HEK 293 cells

Sousa, V.L.; Brito, C.; Costa, J. Deletion of the cytoplasmic domain of human alpha3/4 fucosyltransferase III causes the shift of the enzyme to early Golgi compartments (2004), Biochim. Biophys. Acta, 1675, 95-104.
Organisms: Mesocricetus auratus
Substrates and products: GDP-Fucose + Gal-beta-1,3GlcNAc-O(CH2)3NHCO(CH2)5NH-biotin -> GDP + Gal-beta-1,3[alpha-L-fucosyl-(1,4)]GlcNAcO(CH2)3NHCO(CH2)5NH-biotin
Localisation: Golgi cis-face (FT3dc mutant); Golgi trans face (FT3 wildtype)
Variants: FT3dc (mutant where the cytoplasmic domain (Asp-2 to Trp-13) is deleted)

Stoykova, L.I.; Liu, A.; Scanlin, T.F.; Glick, M.C. alpha1,3 Fucosyltransferases in cystic fibrosis airway epithelial cells (2003), Biochimie, 85, 363-367.
Organisms: Homo sapiens
Substrates and products: GDP-fucose + Gal-beta-1,3GlcNAc -> GDP + Gal-beta-1,3(Fuc-alpha-1,4)GlcNAc; GDP-fucose + Gal-beta-1,3GlcNAc-beta-1,3Gal-beta-1,4Glc -> GDP + Gal-beta-1,3(Fuc-alpha-1,4)GlcNAc-beta-1,3Gal-beta-1,4Glc; GDP-fucose + Gal-beta-1,4-Glc -> GDP + Gal-beta-1,4(Fuc-alpha-1,3)Glc; GDP-fucose + Gal-beta-1,4GlcNAc -> GDP + Gal-beta-1,4(Fuc-alpha-1,3)GlcNAc + Gal-beta-1,4(Fuc-alpha-1,2)GlcNAc (enzyme activity is divided into 66% alpha-1,3FucT and 34% alpha-1,2FucT); no activity with Fuc-alpha-1,2Gal-beta-1,3GlcNAc-beta-1,3Gal-beta-1,4Glc, Fuc-alpha-1,2Gal-beta-1,4Glc, and NeuAc-alpha-2,3-Gal-beta-1,4GlcNAc
Source tissue: epithelial cell (cystic fibrosis airway epithelial cell)

Palma, A.S.; Morais, V.A.; Coelho, A.V.; Costa, J. Effect of the manganese ion on human alpha3/4 fucosyltransferase III activity (2004), BioMetals, 17, 35-43.
Organisms: Homo sapiens
Substrates and products: GDP-fucose + Gal-beta-1,3GlcNAcO(CH2)3NHCO(CH2)5NH-biotin -> GDP + Gal-beta-1,3[alpha-L-fucosyl-(1,4)]GlcNAcO(CH2)3NHCO(CH2)5NH-biotin
Metals and ions: Ca2+ (leads to 2.1fold activation of SFT3); Co2+ (leads to 2.8fold activation of SFT3); Cu2+ (no significant activity is detected); Mg2+ (leads to 2.5fold activation of SFT3); Mn2+ (binds the enzyme and increases affinity for the acceptor. One possible functional role of manganese in catalysis can be as an electrophilic catalyst, co-ordinating the negative charges of the phosphate groups of the GDP-Fuc donor and promoting Fuc transfer. A low pH values such role would be played by the proton. Mn2+ leads to 2.7fold activation of SFT3); the enzyme retains approximately 35% of its maximal activity in the absence of metal ions; Zn2+ (leads to 80% inhibition of STF3)
KM: 0.7 mM for Gal-beta-1,3GlcNAcO(CH2)3NHCO(CH2)5NH-biotin (at pH 7.0 and presence of Mn2+); 0.9 mM for Gal-beta-1,3GlcNAcO(CH2)3NHCO(CH2)5NH-biotin (at pH 4.7 and absence of Mn2+); 1.5 mM for Gal-beta-1,3GlcNAcO(CH2)3NHCO(CH2)5NH-biotin (at pH 4.7 and presence of Mn2+); 3.3 mM for Gal-beta-1,3GlcNAcO(CH2)3NHCO(CH2)5NH-biotin (at pH 7.0 and absence of Mn2+)
kcat: 0.1 s-1 for Gal-beta-1,3GlcNAcO(CH2)3NHCO(CH2)5NH-biotin (at pH 7.0 and absence of Mn2+); 0.2 s-1 for Gal-beta-1,3GlcNAcO(CH2)3NHCO(CH2)5NH-biotin (at pH 4.7 and presence of Mn2+); 0.2 s-1 for Gal-beta-1,3GlcNAcO(CH2)3NHCO(CH2)5NH-biotin (at pH 7.0 and presence of Mn2+); 0.3 s-1 for Gal-beta-1,3GlcNAcO(CH2)3NHCO(CH2)5NH-biotin (at pH 4.7 and absence of Mn2+)
pH optimum: 4.5 (in the absence of Mn2+); 7 (in the presence of Mn2+)
pH range: 6-8 (in the presence of Mn2+)
Cloning: expression in Spodoptera frugiperda (Sf9) insect cells
Purification: anion exchange-chromatography on a CM-Sepharose column, followed by an affinity chromatography on a GDP Fractogel column

Norris, A.J.; Whitelegge, J.P.; Strouse, M.J.; Faull, K.F.; Toyokuni, T. Inhibition kinetics of carba- and C-fucosyl analogues of GDP-fucose against fucosyltransferase V: implication for the reaction mechanism (2004), Bioorg. Med. Chem. Lett., 14, 571-573.
Organisms: Homo sapiens
Natural substrates and products: GDP-fucose + Gal-beta-1,4GlcNAc-beta-1-R -> GDP + Gal-beta-1,4(fuc-alpha-1,3)GlcNAc-beta-1-R
Metals and ions: Mn2+ (Fuc-T V is Mn2+ dependent)
Inhibitors (-): C-fucosyl analogon of GDP-fucose; carba-fucosyl analogon of GDP-fucose; unsaturated carba-fucosyl analogon of GDP-fucose
Ki: 0.0256 mM for unsaturated carba-fucosyl analogon of GDP-fucose; 0.0671 mM for carba-fucosyl analogon of GDP-fucose; 0.889 mM for C-fucosyl analogon of GDP-fucose
KM: 0.0504 mM for GDP-fucose

Chandrasekaran, E.V.; Chawda, R.; Rhodes, J.M.; Locke, R.D.; Piskorz, C.F.; Matta, K.L. The binding characteristics and utilization of Aleuria aurantia, Lens culinaris and few other lectins in the elucidation of fucosyltransferase activities resembling cloned FT VI and apparently unique to colon cancer cells (2003), Carbohydr. Res., 338, 887-901.
Organisms: Homo sapiens
Substrates and products: GDP-fucose + 2-O-MeGal-beta-1,3GlcNAc -> GDP + 2-O-MeGal-beta-1,3(Fuc-alpha-1,4)GlcNAc (17.6% activity); GDP-fucose + 2-O-MeGal-beta-1,3GlcNAc -> GDP + 2-O-MeGal-beta-1,3(Fuc-alpha-1,4)GlcNAc (19.4% activity); GDP-fucose + 2-O-MeGal-beta-1,4GlcNAc -> GDP + 2-O-MeGal-beta-1,4(Fuc-alpha-1,3)GlcNAc (100% activity); GDP-fucose + Fetuin triantennary asialo agalacto glycoprotein -> GDP + ? (42.9% activity); GDP-fucose + Fetuin triantennary asialo agalacto glycoprotein -> GDP + ? (5.2% activity); GDP-fucose + Fetuin triantennary asialo glycoprotein -> GDP + ? (36.9% activity); GDP-fucose + Fetuin triantennary asialo glycoprotein -> GDP + ? (73.8% activity); GDP-fucose + GalNAc-beta-1,4GlcNAc-beta-O-Bn -> GDP + GalNAc-beta-1,4(Fuc-alpha-1,3)GlcNAc-beta-O-Bn (91.9% activity); GDP-fucose + GalNAc-beta-1,4GlcNAc-beta-O-Bn -> GDP + GalNAc-beta-1,4(Fuc-alpha-1,3)GlcNAc-beta-O-Bn (95.0% activity); GDP-fucose + GlcNAc-beta-1,4GlcNAc-beta-1,4GlcNAc -> ? (acivity not determined); GDP-fucose + GlcNAc-beta-1,4GlcNAc-beta-1,4GlcNAc -> GDP + ? (63.8% acivity); GDP-fucose + GlcNAc-beta-1,4GlcNAc-beta-1,4GlcNAc-beta-1,4GlcNAc -> ? (acivity not determined); GDP-fucose + GlcNAc-beta-1,4GlcNAc-beta-1,4GlcNAc-beta-1,4GlcNAc -> GDP + ? (61.5% acivity); GDP-fucose + GlcNAc-beta-1,4GlcNAc-beta-O-Bn -> GDP + GlcNAc-beta-1,4(Fuc-alpha-1,3)GlcNAc-beta-O-Bn (11.3% activity); GDP-fucose + GlcNAc-beta-1,4GlcNAc-beta-O-Bn -> GDP + GlcNAc-beta-1,4(Fuc-alpha-1,3)GlcNAc-beta-O-Bn (89.1% activity)

Abe, H.; Ohba, M.; Shimma, Y.I.; Jigami, Y. Yeast cells harboring human alpha-1,3-fucosyltransferase at the cell surface engineered using Pir, a cell wall-anchored protein (2004), FEMS Yeast Res., 4, 417-425.
Organisms: Homo sapiens
Substrates and products: GDP-fucose + LacNAc -> ?; pyridylamine-lacto-N-neotetraose + GDP-fucose -> GDP + ?
Localisation: cell surface (fusion proteins PIR1-HA-FUT6 and PIR2-FLAG-FUT6)
Cloning: expression in Saccharomyces cerevisiae, construction of fusion genes PIR1-HA-FUT6 and PIR2-FLAG-FUT6
Application: synthesis (by constructing yeast cells that display human FUT6 on the cell wall by fusion of FUT6 with the yeast cell wall proteins Pir1 and Pir2, the fucosylated oligosaccharides can be easily synthesized by the incubation of yeast cells with an appropriate donor and acceptor. It will thus be possible to prepare a large amount of immobilized FUT6 fused with Pir proteins in an inexpensive medium lacking the serum that is required for mammalian cell cultivation)

Dupuy, F.; Germot, A.; Julien, R.; Maftah, A. Structure/function study of Lewis alpha3- and alpha3/4-fucosyltransferases: the alpha1,4 fucosylation requires an aromatic residue in the acceptor-binding domain (2004), Glycobiology, 14, 347-356.
Organisms: Gorilla gorilla, Homo sapiens, Hylobates lar, Pongo pygmaeus
Substrates and products: GDP-fucose + Fuc-alpha-1,2Gal-beta-1,3GlcNAc-sp-biotin -> GDP + Fuc-alpha-1,2Gal-beta-1,3(Fuc-alpha-1,4)GlcNAc-sp-biotin (type 1 reaction) [Homo sapiens, Pongo pygmaeus, Hylobates lar, Gorilla gorilla]; GDP-fucose + Fuc-alpha-1,2Gal-beta-1,4GlcNAc-sp-biotin -> GDP + Fuc-alpha-1,2Gal-beta-1,4(Fuc-alpha-1,3)GlcNAc-sp-biotin (type 2 reaction) [Homo sapiens, Gorilla gorilla, Pongo pygmaeus, Hylobates lar]
KM: 0.03 mM for GDP-fucose (mutant W124R, with Fuc-alpha-1,2Gal-beta-1,4GlcNAc-sp-biotin) [Homo sapiens]; 0.034 mM for GDP-fucose (mutant W111Y, with Fuc-alpha-1,2Gal-beta-1,3GlcNAc-sp-biotin) [Homo sapiens]; 0.035 mM for GDP-fucose (mutant W124Y, with Fuc-alpha-1,2Gal-beta-1,4GlcNAc-sp-biotin) [Homo sapiens]; 0.035 mM for GDP-fucose (wildtype, with Fuc-alpha-1,2Gal-beta-1,3GlcNAc-sp-biotin) [Homo sapiens]; 0.037 mM for GDP-fucose (mutant W111F, with Fuc-alpha-1,2Gal-beta-1,3GlcNAc-sp-biotin) [Homo sapiens]; 0.038 mM for GDP-fucose (wildtype, with Fuc-alpha-1,2Gal-beta-1,4GlcNAc-sp-biotin) [Homo sapiens]; 0.046 mM for GDP-fucose (mutant W111A, with Fuc-alpha-1,2Gal-beta-1,3GlcNAc-sp-biotin) [Homo sapiens]; 0.1 mM for Fuc-alpha-1,2Gal-beta-1,4GlcNAc-sp-biotin (mutant W124R) [Homo sapiens]; 0.2 mM for Fuc-alpha-1,2Gal-beta-1,3GlcNAc-sp-biotin (wildtype) [Homo sapiens]; 0.3 mM for Fuc-alpha-1,2Gal-beta-1,3GlcNAc-sp-biotin (mutant W111F) [Homo sapiens]; 0.3 mM for Fuc-alpha-1,2Gal-beta-1,3GlcNAc-sp-biotin (mutant W111Y) [Homo sapiens]; 1.1 mM for Fuc-alpha-1,2Gal-beta-1,4GlcNAc-sp-biotin (wildtype) [Homo sapiens]; 1.3 mM for Fuc-alpha-1,2Gal-beta-1,4GlcNAc-sp-biotin (mutant W124Y) [Homo sapiens]; 2.5 mM for Fuc-alpha-1,2Gal-beta-1,3GlcNAc-sp-biotin (mutant W111A) [Homo sapiens]
Variants: R110H (less than 10% of the wild type alpha-1,3-activity and undetectable alpha-1,4-activity) [Homo sapiens]; R110K (less than 10% of the wild type alpha-1,3-activity and undetectable alpha-1,4-activity) [Homo sapiens]; R110N (less than 10% of the wild type alpha-1,3-activity and undetectable alpha-1,4-activity) [Homo sapiens]; R110Q (less than 10% of the wild type alpha-1,3-activity and undetectable alpha-1,4-activity) [Homo sapiens]; R110W (no alpha-1,3-activity or alpha-1,4-activity) [Homo sapiens]; W111A (alpha-1,4-activity is decreased to 10-20% of the wild type activity) [Homo sapiens]; W111F (alpha-1,4-activity is decreased to 42% of the wild type activity) [Homo sapiens]; W111Y (alpha-1,4-activity is decreased to 58% of the wild type activity) [Homo sapiens]; W124A (alpha-1,4-activity is decreased to 20% of the wild type activity) [Homo sapiens]; W124F (alpha-1,4-activity is decreased to 17% of the wild type activity) [Homo sapiens]; W124R (undetectable alpha-1,4-activity) [Homo sapiens]; W124V (undetectable alpha-1,4-activity) [Homo sapiens]; W124Y (alpha-1,4-activity is decreased to 52% of the wild type activity) [Homo sapiens]
Molecular weight: 41800 Da (SDS-PAGE, immunoblot) [Homo sapiens]

Enzyme: EC 2.4.1.65: 3-galactosyl-N-acetylglucosaminide 4-alpha-L-fucosyltransferase.
Costache 1997, Protein: FUT3 (O19058)
Oulmouden 1997, Protein: FUT3 (Q11126)
Kukowska-Latallo 1990, Protein: FUT3 (P21217)
Cameron 1995, Protein: FUT3 (P21217)
Elmgren 1993, Protein: FUT3 (P21217)
Nishihara 1993, Protein: FUT3 (P21217)
Koda 1993, Protein: FUT3 (P21217)
Mollicone 1994, Protein: FUT3 (P21217)
Nishihara 1994, Protein: FUT3 (P21217)
Elmgren 1996, Protein: FUT3 (P21217)
Elmgren 1997, Protein: FUT3 (P21217)
Pang 1998, Protein: FUT3 (P21217)
Koszdin 1992, Protein: FUT6 (P51993)
Galan 2003, Names used: fucosyltransferase IV; fucosyltransferase VI; FucT IV; FucT VI
Niu 2004, Protein: FUT7 (Q11130)
Niu 2004, Names used: fucosyltransferase 7; fucosyltransferase VII; FucT VII; FucT-VII
Sousa 2004, Protein: Syrian hamster
Sousa 2004, Names used: alpha-3/4 fucosyltransferase III; FT3
Stoykova 2003, Protein: cystic fibrosis patient
Stoykova 2003, Names used: alpha-1,3fucosyltransferase; FucT
Palma 2004, Names used: alpha-3/4 fucosyltransferase III; SFT3
Norris 2004, Names used: Fuc-T; fucosyltransferase V
Chandrasekaran 2003, Protein: FUT6 (P51993), FUT5 (Q11128)
Chandrasekaran 2003, Names used: fucosyltransferase
Abe 2004, Names used: alpha-1,3-fucosyltransferase; FucT
Dupuy 2004, Protein: FUT6 (Q8HYJ6), FUT5 (Q8HYJ7) [Gorilla gorilla]; FUT3 (P21217), FUT6 (P51993), FUT5 (Q11128) [Homo sapiens]; FUT5 (Q8HYJ3) [Hylobates lar]; FUT5 (Q8HYJ4), FUT3 (Q8HYJ5) [Pongo pygmaeus]
Dupuy 2004, Names used: alpha-3-FUT [Homo sapiens, Gorilla gorilla]; alpha-3/4-FUT [Homo sapiens, Pongo pygmaeus, Hylobates lar, Gorilla gorilla]; fucosyltransferase 3 [Homo sapiens, Pongo pygmaeus]; fucosyltransferase 5 [Homo sapiens, Pongo pygmaeus, Hylobates lar, Gorilla gorilla]; fucosyltransferase 6 [Homo sapiens, Gorilla gorilla]; FucT-III [Homo sapiens, Pongo pygmaeus]; FucT-V [Homo sapiens, Pongo pygmaeus, Hylobates lar, Gorilla gorilla]; FucT-VI [Homo sapiens, Gorilla gorilla]; FUT3 [Homo sapiens, Pongo pygmaeus]; FUT5 [Homo sapiens, Pongo pygmaeus, Hylobates lar, Gorilla gorilla]; FUT6 [Homo sapiens, Gorilla gorilla]; Lewis alpha-3-fucosyltransferase [Homo sapiens, Gorilla gorilla]; Lewis alpha-3/4-fucosyltransferase [Homo sapiens, Pongo pygmaeus, Hylobates lar, Gorilla gorilla]